MNXR123814: RXNQT-4162.c

Reaction: UDP (MNXM1102128) + H(+) (MNXM1) + quercetin-3,7-O-dirhamnoside (MNXM21434) = UDP-beta-L-rhamnose (MNXM1104675) + quercetin 3-O-rhamnoside (MNXM163891)
Mass and charge balanced.
Compounds:
- UDP (MNXM1102128; chebi:58223), C9H11N2O12P2, charge -3, SMILES O=C1C=CN([C@@H]2O[C@H](COP(=O)([O-])OP(=O)([O-])[O-])[C@@H](O)[C@H]2O)C(=O)N1
- H(+) (MNXM1; mnx:PROTON), H, charge 1, SMILES [H+]
- quercetin-3,7-O-dirhamnoside (MNXM21434; metacycM:CPDQT-26), C27H29O15, charge -1, SMILES C[C@@H]1O[C@H](OC2=CC([O-])=C3C(=O)C(O[C@H]4O[C@@H](C)[C@H](O)[C@@H](O)[C@H]4O)=C(C4=CC(O)=C(O)C=C4)OC3=C2)[C@H](O)[C@H](O)[C@H]1O
- UDP-beta-L-rhamnose (MNXM1104675; chebi:83836), C15H22N2O16P2, charge -2, SMILES C[C@@H]1O[C@H](OP(=O)([O-])OP(=O)([O-])OC[C@H]2O[C@@H](N3C=CC(=O)NC3=O)[C@H](O)[C@@H]2O)[C@H](O)[C@H](O)[C@H]1O
- quercetin 3-O-rhamnoside (MNXM163891; metacycM:CPD-8013), C21H19O11, charge -1, SMILES C[C@@H]1O[C@H](OC2=C(C3=CC=C(O)C(O)=C3)OC3=C(C2=O)C(O)=CC([O-])=C3)[C@H](O)[C@H](O)[C@H]1O
EC numbers: 2.4.1; 2.4.1.-

The same reaction in each source database:
- MetaCyc RXNQT-4162: UDP-beta-L-rhamnose + quercetin 3-O-rhamnoside => quercetin-3,7-O-dirhamnoside + UDP + H+
- ModelSEED rxn27012 (RXNQT-4162.c): H+ + UDP-L-rhamnose + quercetin 3-O-rhamnoside = UDP + quercetin-3-O-rhamnoside-7-O-rhamnoside
